Class: G protein-coupled receptor

Ligands:
Endogenous: angiotensin II [AGT|Agt|Agt] (agonist, full agonist; pIC50 9.0-9.3; human; PMID 10193788, 26315714)
Endogenous: angiotensin A [AGT] (agonist, full agonist; pEC50 8.2; human; IP accumulation in hAT1 expressing CHO cells; PMID 21464395)
Endogenous: angiotensin A [AGT] (agonist, full agonist; pKi 8.8; human; IP accumulation in hAT1 expressing CHO cells; PMID 21464395)
Endogenous: angiotensin III [AGT|Agt|Agt] (agonist, full agonist; pIC50 8.4-8.5; human; PMID 26315714)
Endogenous: angiotensin IV [AGT|Agt|Agt] (agonist, partial agonist; pEC50 5.9; human; PMID 12006574)
Approved drug: candesartan (antagonist, selective; pIC50 9.5-9.7; human; PMID 10193788)
Approved drug: eprosartan (antagonist, selective; pIC50 8.4-8.8; human; PMID 1309870)
Approved drug: forasartan (antagonist; pIC50 8.2-8.6; rat; PMID 7505365)
Approved drug: irbesartan (antagonist, selective; pIC50 8.7-8.8; human; PMID 10193788)
Approved drug: losartan (antagonist, selective; pIC50 7.4-8.7; human; PMID 8372104, 26315714)
Approved drug: olmesartan (antagonist, selective; pIC50 8.1; human; PMID 11451212)
Approved drug: sparsentan (antagonist, selective; pKi 9.1; human; PMID 16220969)
Approved drug: sparsentan (antagonist; pKi 8.4; human; Dual antagonist of endothelin type A (ETA) and AT1 receptors; PMID 37022667)
Approved drug: telmisartan (antagonist, selective; pIC50 8.4; human; PMID 9878991)
Approved drug: valsartan (antagonist, selective; pIC50 8.6; human; PMID 8577935)
L-162,313 (agonist, full agonist, selective; pIC50 7.8-7.9; human; PMID 7829475)
L-163,101 (agonist, selective; pIC50 7.9; human; PMID 9383393)
TRV023 (agonist, biased agonist; pKi 8.6; human; PMID 30639099)
TRV023 (agonist, biased agonist; pEC50 5.7; human)
TRV026 (agonist, biased agonist; pKi 8.3; human; PMID 30639099)
TRV027 (agonist, selective; human; PMID 20801892, 33249862, 36440576)
[125I][Sar1,Ile8]Ang-II (agonist, partial agonist; pKd 9.4; rat; PMID 7759541)
[125I][Sar1]Ang-II (agonist, full agonist; pKd 9.5; rat; PMID 7759541)
[Sar1,Cha4]Ang-II (agonist; pKd 7.1; rat; PMID 11901215, 10066768)
[Sar1,Cha8]Ang-II (agonist, partial agonist; pKd 9.3; rat; PMID 11901215, 10066768)
[Sar1,Ile8]Ang-II (agonist, partial agonist; pEC50 8.8; rat; PMID 7499361)
angiotensin A [AGT] (agonist, partial agonist; pIC50 9.5; rat; calcium release in rat VSMC; PMID 17138938)
5-butyl-methyl immidazole carboxylate 30 (antagonist; pIC50 8.5; human; PMID 22889560)
5-butyl-methyl immidazole carboxylate 30 (antagonist; pA2 7.8; human; PMID 22889560)
5-oxo-1-2-4-oxadiazol biphenyl (antagonist; pIC50 8.8; rat; PMID 22410249)
5-oxo-1-2-4-oxadiazol biphenyl (antagonist; pKi 9.0; rat; PMID 22410249)
EXP3174 (antagonist, selective; pIC50 7.4-9.5; human; PMID 10193788, 8372104)
LY301875 (antagonist; pIC50 8.2; human; PMID 11303957)
LY303336 (antagonist; pIC50 8.3; human; PMID 11303957)
N,N`-bis-alkyl butylimmidazole 12b (antagonist; pIC50 8.1; human; PMID 23376252)
TRV027 (antagonist; pKd 7.7; human; PMID 20801892)
ZD-7155 (antagonist; pIC50 8.4; guinea pig; PMID 8576904)
[125I]EXP985 (antagonist; pKd 8.8; rat; PMID 1445340)
[3H]A81988 (antagonist; pKd 9.2; rat; PMID 8206129)
[3H]L158809 (antagonist; pKd 9.2; rat; PMID 1480133)
[3H]candesartan (antagonist; pKd 10.3; human; PMID 10079018)
[3H]eprosartan (antagonist; pKd 9.1; rat; PMID 8463997)
[3H]irbesartan (antagonist; pKd 8.7; human; PMID 11967808)
[3H]losartan (antagonist; pKd 8.2; rat; PMID 8282008)
[3H]valsartan (antagonist; pIC50 8.8-9.0; human; PMID 11206708)
[Sar1,Ala8]Ang-II (antagonist; pKd 9.1; human; PMID 11901215)
[Sar1,Gly4,Gly8]Ang-II (antagonist; pKd 6.5; human; PMID 11901215)
[Sar1,Ile4,Ile8]Ang-II (antagonist; pKd 6.5; human; PMID 12949261)
[Sar1,Ile8]Ang-II (antagonist; pKd 9.4; human; PMID 11901215)
azilsartan (antagonist, selective; pIC50 8.1-8.1; human; PMID 24742498, 24739538)
compound 1 [PMID: 28379944] (antagonist; pKi 6.7; human; PMID 28379944)
compound 2 [PMID: 28379944] (antagonist, non-selective; pKi 8.4; human; PMID 28379944)
saprisartan (antagonist; pKi 9.1; rat; PMID 7853190)
tasosartan (antagonist; pIC50 8.9; human; PMID 11046101)

Target: AT1 receptor
Family: Angiotensin receptors
Genes: human AGTR1; mouse Agtr1a|Agtr1b; rat Agtr1a|Agtr1b